Pathway figure: miRNA‐31 increases radiosensitivity through targeting STK40 in colorectal cancer cells
Paper: miRNA‐31 increases radiosensitivity through targeting STK40 in colorectal cancer cells. Weiwei Zhang, et al. Asia Pac J Clin Oncol. 2022 Jun;18(3):267-278. PMC9291185, F7

Caption: Working model describes the relationship between miRNA‐31 and radiosensitivity.Proposed working model describes the relationship between miRNA‐31 and radiosensitivity. The left half mainly describes the results of bioinformatic analysis, which shows that miRNA‐31 increases its expression in tumors by regulating cell cycle and DNA repair. The experiment found that the miRNA‐31 decreased after radiotherapy, and the possible mechanism was DNA methylation. The right half side describes the miRNA‐31/STK40 axis, which shows that miRNA‐31 increases CRC radiosensitivity by inhibiting STK40, and the possible pathway was NF‐κB pathway. In addition, same as function of cancer promotion, miRNA‐31 can increase radiosensitivity of CRC by inhibiting DNA repairing consistent with RT damage. In which red lines represent bioinformatic analysis results, blue lines represent experimental verification results, and dashed lines represent possible mechanisms
